MNXR180150: TR_met160_c_p

Reaction: aniline (MNXM741) [side 1] = aniline (MNXM741) [side 2]
Mass and charge balanced. Transport between compartments.
Compounds:
- aniline (MNXM741; chebi:17296), C6H7N, charge 0, SMILES NC1=CC=CC=C1

The same reaction in each source database:
- ModelSEED rxn32360 (TR_met160_c_p): Aniline [inside] = Aniline [outside]
- ModelSEED rxn32362 (TR_met160_c_m): Aniline [inside] = Aniline [outside]
